A KEGG ortholog group

[Pathways]
* Biofilm formation - Pseudomonas aeruginosa (map02025)

This ortholog is cyclic-di-GMP-binding protein.
KEGG ortholog K23127
Symbol: fimW

[Genes in model organisms]
* Pseudomonas aeruginosa PAO1: fimW

[References]
* Laventie BJ et al. A Surface-Induced Asymmetric Program Promotes Tissue Colonization by Pseudomonas aeruginosa. Cell Host Microbe 25:140-152.e6 (2019) doi:10.1016/j.chom.2018.11.008
